EC 1.1.1.40: malate dehydrogenase (oxaloacetate-decarboxylating) (NADP+) (BRENDA) (part 2 of 10)
Reaction: (S)-malate + NADP+ = pyruvate + CO2 + NADPH
Variants in Homo sapiens: K362H (site-directed mutagenesis) [Hsieh 2011]; K362Q (site-directed mutagenesis, the mutant enzyme displays a significant, over 140fold elevation in Km,NADP value compared with that of wild-type c-NADP-ME but no significant changes in the kcat,NADP value) [Hsieh 2011]; a series of E314A-containing c-NADP-ME quadruple mutants are changed to NAD+-utilizing enzymes by abrogating NADP+ binding and increasing NAD+ binding. Abolishing the repulsive effect of Glu314 in the quadruple mutants increases the binding affinity of NAD+ [Hsieh 2011]; S346I/K347D/K362H (site-directed mutagenesis, the triple c-NADP-ME mutant does not show significant reduction in its Km,NAD values. This mutant exclusively utilizes NAD+ as its cofactor) [Hsieh 2011]; S346K (site-directed mutagenesis, site-directed mutagenesis, the mutant enzyme shows a 3fold increased Km for NADP+ compared to the wild-type enzyme) [Hsieh 2011]; S346K/K347Y (site-directed mutagenesis, the double mutant enzyme shows a 30fold increased Km for NADP+ compared to the wild-type enzyme) [Hsieh 2011]; S346K/K347Y/K362H (site-directed mutagenesis, the triple c-NADP-ME mutant does not show significant reduction in its Km,NAD values, but displays an enhanced value for kcat,NAD) [Hsieh 2011]; S346K/K347Y/K362Q (site-directed mutagenesis, the triple c-NADP-ME mutant does not show significant reduction in its Km,NAD values) [Hsieh 2011]; S346K/K362Q (site-directed mutagenesis) [Hsieh 2011]; H142A (site-directed mutagenesis, a dimeric tetramer interface mutant) [Murugan 2012]; H142A/D568A (site-directed mutagenesis, a dimeric tetramer interface mutant. The mutant dimer completely dissociates into monomers after a 2.5 M urea treatment) [Murugan 2012]; H51A/D139A (site-directed mutagenesis, a dimeric dimer interface mutant) [Murugan 2012]; H51A/D90A (site-directed mutagenesis, a dimeric dimer interface mutant. The mutant dimer completely dissociates into monomers after a 1.5 M urea treatment) [Murugan 2012]; W572A (site-directed mutagenesis, a dimeric tetramer interface mutant) [Murugan 2012]; E73K (site-directed mutagenesis) [Hsieh 2014]; E73K (the mutant shows decreased turnover numbers for (S)-malate and NADP+ compared to the wild type enzyme) [Hsieh 2014]; K57S/E59N/K73E/D102S (site-directed mutagenesis, the mutant is primarily monomeric with some dimer formation) [Hsieh 2014]; multiple residues corresponding to the fumarate-binding site are mutated in human c-NADP-ME to correspond to those found in human m-NAD(P)-ME, EC 1.1.1.39. No significant difference between the wild-type and mutant enzymes in Km values for NADP+ and malate, and in kcat values. A chimeric enzyme, [51-105]_c-NADP-ME, is designed to include the putative fumarate-binding site ofm-NAD(P)-ME at the dimer interface of c-NADP-ME, but the chimera remains nonallosteric [Hsieh 2014]
Variants in Homo sapiens: N59E (site-directed mutagenesis) [Hsieh 2014]; N59E (the mutant shows decreased turnover numbers for (S)-malate and NADP+ compared to the wild type enzyme) [Hsieh 2014]; N59E/E73K (site-directed mutagenesis) [Hsieh 2014]; N59E/E73K (the mutant shows decreased turnover numbers for (S)-malate and NADP+ compared to the wild type enzyme) [Hsieh 2014]; N59E/E73K/S102D (site-directed mutagenesis) [Hsieh 2014]; N59E/E73K/S102D (the mutant shows decreased turnover numbers for (S)-malate and NADP+ compared to the wild type enzyme) [Hsieh 2014]; S102D (site-directed mutagenesis) [Hsieh 2014]; S102D (the mutant shows decreased turnover numbers for (S)-malate and NADP+ compared to the wild type enzyme) [Hsieh 2014]; S57K (site-directed mutagenesis) [Hsieh 2014]; S57K (the mutant shows increased turnover numbers for (S)-malate and NADP+ compared to the wild type enzyme) [Hsieh 2014]; S57K/N59E/E73K (site-directed mutagenesis) [Hsieh 2014]; S57K/N59E/E73K (the mutant shows wild type turnover numbers for (S)-malate and NADP+) [Hsieh 2014]; S57K/N59E/E73K/S102D (the mutant shows increased turnover numbers for (S)-malate and NADP+ compared to the wild type enzyme) [Hsieh 2014]; S57K/N59E/E73K/S102D (site-directed mutagenesis, the mutant is tetrameric) [Hsieh 2014]; S57K/N59E/E73K/S102D/H74K/D78P/D80E/D87G (the mutant shows decreased turnover numbers for (S)-malate and NADP+ compared to the wild type enzyme) [Hsieh 2014]; S57K/N59E/E73K/S102D/H74K/D78P/D80E/D87G (site-directed mutagenesis, the mutant is tetrameric) [Hsieh 2014]; S57K/N59E/E73K/S102D/H74K/D78P/D80E/D87G/D90E/K106S/Q121S/L125H (site-directed mutagenesis) [Hsieh 2014]; S57K/N59E/E73K/S102D/H74K/D78P/D80E/D87G/D90E/K106S/Q121S/L125H (the mutant shows decreased turnover numbers for (S)-malate and NADP+ compared to the wild type enzyme) [Hsieh 2014]; S57K/N59E/E73K/S102D/H74K/D78P/D80E/D87G/K106S/Q121S/L125H (site-directed mutagenesis) [Hsieh 2014]; S57K/N59E/E73K/S102D/H74K/D78P/D80E/D87G/K106S/Q121S/L125H (the mutant shows decreased turnover numbers for (S)-malate and NADP+ compared to the wild type enzyme) [Hsieh 2014]
Subunits in Homo sapiens: tetramer (4 * 64000, SDS-PAGE) [Bukato 1995b]; tetramer (4 * 63000, SDS-PAGE) [Zelewski 1991]; tetramer (4 * 65000, SDS-PAGE) [Chang 1991]; dimer (the dimeric form of c-NADP-ME is as active as tetramers, analytical ultracentrifugation) [Hsieh 2009a]; tetramer (c-NADP-ME exists mainly as a tetramer, analytical ultracentrifugation) [Hsieh 2009a]; the enzyme is first dissociated from a tetramer to dimers before the 2 M urea treatment, and the dimers then dissociated into monomers before the 2.5 M urea treatment [Murugan 2012]; tetramer (c-NADP-ME has a dimer-dimer quaternary structure in which the dimer interface associates more tightly than the tetramer interface) [Murugan 2012]; homotetramer (x-ray crystallography) [Hsieh 2014]; structure comparisons, overview [Hsieh 2014]; tetramer (a dimer of dimers. The c-NADP-ME monomer is composed of four domains. Domain A (residues 23-130) is predominantly helical and confers the ability to bind fumarate. Domain B (residues 131-277 and 464-535) contains a central five-stranded parallel beta-sheet surrounded by helices on both sides. Domain C (residues 278-463) exhibits a dinucleotide-binding Rossmann fold with a modification: strand beta3 is replaced by a short antiparallel beta-strand. Domain D (residues 536-579) contains one helix followed by a long extended random coil structure protruding away from the ordered portion of the ME monomer. The active site of ME is located at the interface of domains B and C, whereas residues in domains A and D primarily participate in the formation of dimers and tetramers) [Hsieh 2014]
Molecular weight in Homo sapiens: 64000 Da (4 * 64000, SDS-PAGE) [Bukato 1995b]; 257000 Da (gel filtration) [Bukato 1995b]; 63000 Da (4 * 63000, SDS-PAGE) [Zelewski 1991]; 65000 Da (4 * 65000, SDS-PAGE) [Chang 1991]
pH optimum in Homo sapiens: 7.4 (cytosolic enzyme, NADPH-dependent reductive carboxylation of pyruvate) [Bukato 1995b]; 8 (NADP+-dependent decarboxylation of malate, at 10 mM malate, mitochondrial enzyme and cytosolic enzyme) [Bukato 1995b]; 7.1 (NADP+-linked decarboxylation of malate, at 0.2 mM malate) [Zelewski 1991]; 7.3 (carboxylation of pyruvate) [Zelewski 1991]; 7.3 (NADP+-linked decarboxylation of malate, at 1 mM malate) [Zelewski 1991]; 8 (NADP+-linked decarboxylation of malate, at 10 mM malate) [Zelewski 1991]; 7.2 [Chang 1991]; 7.4 (assay at) [Heart 2009, Hsieh 2011, Hsieh 2014]
pH range in Homo sapiens: 6.8-8 (pH 6.8: about 40% of maximal activity, pH 8.0: about 70% of maximal activity, cytosolic enzyme, NADPH-dependent reductive carboxylation of pyruvate) [Bukato 1995b]; 7.1-8.6 (pH 7.1: about 65% of maximal activity, pH 8.6: about 75% of maximal activity, NADP+-dependent decarboxylation of malate, at 10 mM malate, mitochondrial enzyme and cytosolic enzyme) [Bukato 1995b]
Temperature optimum in Homo sapiens: 37 °C (assay at) [Hsieh 2011]; 30 °C (assay at) [Hsieh 2014]
Thermal stability in Homo sapiens: 30 °C (completely stable for at least 20 min) [Chang 1992]; Mg2+ does not influence the thermal stability of the enzyme [Murugan 2012]; 52-64 °C (thermal denaturation of c-NADP-ME wild-type and the interface mutants, overview) [Murugan 2012]
Crystal structure in Homo sapiens: hanging drop vapor diffusion method, using 250 mM LiCl and 19% (w/v) PEG 3350 [Hsieh 2014]; purified apoenzyme, hanging drop vapor diffusion method, 6 mg/ml protein is crystallized against a reservoir solution containing 250 mM LiCl and 19% w/v PEG 3350, room temperature, 5-7 days, X-ray diffraction structure determination and analysis at 2.55 A resolution, molecular replacement using the structure of pigeon c-NADP-ME in complex with NADP+, Mn2+, and oxalate as search model, modelling [Hsieh 2014]
Cloning in Homo sapiens: expressed in Escherichia coli BL21 (DE3) cells [Hsieh 2009a, Hsieh 2009b]; functional expression of ME1, under the control of cytomegalovirus, which also directs the transcription of GFP from an internal ribosome entry site, in Rattus norvegicus INS-1 832/13 cells and in Mus musculus islets [Heart 2009]; expressed in Escherichia coli BL21(DE3) cells [Hsieh 2014]; recombinant C-terminally His6-tagged enzyme from Escherichia coli strain BL21(DE3) by nickel affinity chromatography, dialysis, and ultrafiltration [Hsieh 2014]
Purification in Homo sapiens: Ni-NTA-Sepharose column chromatography [Hsieh 2009a]; nickel affinity gel column chromatography [Hsieh 2009b]; recombinant ME1 2229fold from INS-1 832/13 cell cytosolic fractions by 2',5'-ADP affinity chromatography [Heart 2009]; Ni-NTA column chromatography [Hsieh 2014]
Application in Homo sapiens: medicine (enzyme ME2 is a potential target for cancer therapy) [Ren 2014]; medicine (isoform ME2 is a potential anticancer target) [Sarfraz 2018]
Names used in Homo sapiens: c-NADP-ME [Hsieh 2008, Hsieh 2009a, Hsieh 2009b, Hsieh 2011, Murugan 2012, Hsieh 2014]; cytosolic NADP+-dependent malic enzyme [Hsieh 2008, Hsieh 2009a, Hsieh 2009b, Murugan 2012, Hsieh 2014]; cytosolic malic enzyme [Heart 2009, Murugan 2012]; malic enzyme [Heart 2009]; ME1 [Heart 2009]; ME2 (isoform) [Jiang 2013]; malic enzyme 2 [Ren 2014]; ME2 [Ren 2014, Sarfraz 2018]; m-NAD(P)-ME [Sarfraz 2018]; NADP(+)-dependent mitochondrial malic enzyme 2 [Sarfraz 2018]

Protein in Zea mays: studied in [Ziegler 1974, Drincovich 2001, Detarsio 2004, Pinto 2002, Laporte 2002, Pinto 2005, Spampinato 2007, Fahnenstich 2007, Cousins 2008, Nakajima Munekage 2016, Saigo 2013]; MOD1 (P16243) [Detarsio 2003, Eprintsev 2021, Bovdilova 2019]; cv. VMH 404 [Murmu 2003]; Q8W000 (isozyme ZmChlMe2; C4 plant, 2 isozymes, a C3-like isozyme, ZmChlMe2, and a C4-like isozyme, ZmChlMe1, most abundant form is the C4-like chloroplastic leaf isozyme) [Tausta 2002]; C4 NADP-ME and non-C4 NADP-ME isozymes, i.e. L and R isozymes [Detarsio 2007]; Q5G1U0 (inbred line AX882 (Nidera)) [Detarsio 2008]; MOD1 (P16243) (isozymes ZmC4-NADP-ME and ZmnonC4-NADP-ME) [Alvarez 2012]; hybrid AX882 Nidera [Alvarez 2013]; cultivar Ensembl-18 [Alvarez 2019]
Reaction and mechanism in Zea mays: (S)-malate + NADP+ = pyruvate + CO2 + NADPH + H+ (the conserved residues Arg237 and Lys225 are involved in catalysis and substrate binding as proton acceptors) [Detarsio 2004]
Natural substrates and products in Zea mays: (S)-malate + NADP+ -> pyruvate + CO2 + NADPH (enzyme plays a specialized role in bundle sheath chloroplasts, where it provides CO2 for fixation by EC 4.1.1.39) [Drincovich 2001]; (S)-malate + NAD(P)+; comment, then products: the unique and specialized C4-type enzyme has evolved fro the C3-type enzyme pyruvate + CO2 + NAD(P)H [Detarsio 2003]; the enzyme plays a role in the mechanism of stomatal closure as well as in a potential mechanism for genetic altering plant water use [Laporte 2002]; (S)-malate + NADP+ -> pyruvate + CO2 + NADPH [Murmu 2003, Alvarez 2012, Nakajima Munekage 2016, Saigo 2013]; enzyme is regulated by light and dithiols, such as dithioerythritol [Murmu 2003]; (S)-malate + NADP+ <=> pyruvate + CO2 + NADPH [Spampinato 2007, Detarsio 2007, Alvarez 2013]; (S)-malate + NADP+ <=> pyruvate + CO2 + NADPH (the C4 isozyme takes part in the C4 and CAM photosynthetic metabolisms, overview) [Fahnenstich 2007]; diurnal effects of an enhanced chloroplastic NADP-ME activity on metabolite levels, overview [Fahnenstich 2007]; (S)-malate + NADP+ <=> pyruvate + CO2 + NADPH + H+ [Eprintsev 2021, Alvarez 2019, Bovdilova 2019]; pyruvate + CO2 + NADPH + H+ <=> (S)-malate + NADP+ [Eprintsev 2021, Alvarez 2019, Bovdilova 2019]
Substrates and products in Zea mays: pyruvate + CO2 + NADPH <=> L-malate + NADP+ [Ziegler 1974]; (S)-malate + NADP+ -> pyruvate + CO2 + NADPH [Drincovich 2001, Detarsio 2004, Pinto 2002, Cousins 2008, Detarsio 2008]; (S)-malate + NAD+ -> pyruvate + CO2 + NADH [Detarsio 2004, Detarsio 2003]; Oxaloacetate -> Pyruvate + CO2 [Detarsio 2004]; (S)-malate + NAD(P)+ -> pyruvate + CO2 + NAD(P)H [Detarsio 2003]; (S)-malate + NAD(P)+ the unique and specialized C4-type enzyme has evolved fro the C3-type enzyme; products: pyruvate + CO2 + NAD(P)H [Detarsio 2003]; (S)-malate + NADP+ <=> pyruvate + CO2 + NADPH [Fahnenstich 2007]
Cofactors in Zea mays: NADP+ (cofactor) [Ziegler 1974, Drincovich 2001]; NADPH (cofactor) [Ziegler 1974]; NAD+ (very low activity with) [Detarsio 2004]; NADP+ (cofactor specificity is determined by Lys435/Lys436 interacting with the 2'-phosphate group of the ribose ring) [Detarsio 2004]; NADP+ [Pinto 2002, Murmu 2003, Spampinato 2007, Detarsio 2007, Fahnenstich 2007, Cousins 2008, Detarsio 2008, Alvarez 2012, Nakajima Munekage 2016, Alvarez 2013, Saigo 2013, Eprintsev 2021, Bovdilova 2019]; NAD+ the recombinant wild-type enzyme shows a low intrinsic activity with NAD+, best at pH 7.0, mutant A392G shows increased activity with NAD+ compared to the wild-type enzyme [Detarsio 2003]; NADP+ binding site structure, Arg237 is important for cofactor binding and specificity [Detarsio 2003]; NADP+ important role of Asp-351, Asp-350 and Glu-327 in the binding of Mg2+ and NADP+ [Pinto 2005]; NADPH [Spampinato 2007, Detarsio 2007, Fahnenstich 2007, Eprintsev 2021, Bovdilova 2019]
Metals and ions in Zea mays: Mn2+ (required for decarboxylation of malate and decarboxylation of pyruvate, KM: 0.0018 mM) [Ziegler 1974]; Mg2+ (Km: 0.05-0.23 mM) [Drincovich 2001]; Mg2+ [Detarsio 2004, Pinto 2002, Detarsio 2003, Murmu 2003, Detarsio 2007]; Mg2+ required. Important role of Asp-351, Asp-350 and Glu-327 in the binding of Mg2+ and NADP+ [Pinto 2005]; Mg2+ (required) [Spampinato 2007, Alvarez 2012]; Mg2+ (10 mM used in assay conditions) [Bovdilova 2019]
Activators (+) in Zea mays: citrate (activation is increased by light exposure) [Murmu 2003]; activation by light with 30% increased Vmax, activation by light is reduced by addition of dithiols [Murmu 2003]; succinate (activation is increased by light exposure) [Murmu 2003]; fumarate (when assayed at malate concentrations of 0.2 mM, fumarate activates the enzyme by 80% over the control activity) [Detarsio 2008]; after PEG 6000 treatment, the levels of cytosolic NADP-ME transcripts are enhanced by approximately 2.5times [Detarsio 2008]; succinate (when assayed at malate concentrations of 0.2 mM, succinate activates the enzyme by 121% over the control activity, at malate concentration of 1.2 mM, succinate activates the enzyme by 62% over the control activity) [Detarsio 2008]
Inhibitors (-) in Zea mays: EDTA [Ziegler 1974]; SO32- (in decarboxylation of malate: partially competitive with respect to malate, in carboxylation of pyruvate: fully competitive for CO2 or HCO3-) [Ziegler 1974]; sulfite [Ziegler 1974]; malate (inhibition at pH 7.0) [Drincovich 2001]; 2'-AMP (competitive) [Detarsio 2004]; 5'-AMP (competitive) [Detarsio 2004]; Cu2+-ascorbate (rapid inactivation by generation of reactive oxygen species at pH 5.0, Fe2+ can substitute for Cu2+, Cu2+ or ascorbate alone are not effective, azide, 1,4-diazabicyclo-(2.2.2.)octane, histidine and imidazole protect against inhibition, the substrates L-malate and NADP+ and EDTA protect almost completely, loss of activity is accompanied with cleavage of the protein into 4 fragments of 14-55 kDa) [Pinto 2002]; Fe2+-ascorbate (rapid inactivation) [Pinto 2002]; H2O2 (83% inhibition at 0.25 mM, 91.1% inhibition at 0.5 mM) [Pinto 2002]; L-malate pH 7.0, high concentration [Detarsio 2003]; feedback inhibition is reduced by illumination [Murmu 2003]; oxalate (inhibition is decreased by light exposure) [Murmu 2003]; pyruvate (inhibition is decreased by light exposure) [Murmu 2003]; 2-oxoglutarate (competitive) [Detarsio 2007]; citrate (competitive) [Detarsio 2007]; malate (inhibition at high concentrations at pH 7.0, but not at pH 8.0) [Detarsio 2007]; D-fructose-1,6-bisphosphate (when assayed at malate concentrations of 0.2 mM, D-fructose-1,6-bisphosphate inhibits the enzyme by a 49% over the control activity) [Detarsio 2008]; cytosolic NADP-ME expression in roots decreases with development, decreased levels of expression of cytosolic NADP-ME is observed in roots after incubating in solutions of Na2CO3 at pH 11.0 or NaHCO3 at pH 6.5; cytosolic NADP-ME is not inhibited by high malate concentrations at pH 7.0; NADP-ME is not affected by acetyl-CoA, CoA, pyruvate, L-alanine, alpha-ketoglutarate, glycerol-3-phosphate, 3-phospho-glycerate, and citrate [Detarsio 2008]; CuCl2 (about 40% loss of activity within 60 min) [Alvarez 2012]; Diamide (2 mM, time-dependent decrease in activity reaching about 40% of initial activity after 60 min. In presence of dithiothreitol, a complete recovery is observed after 90 min. Enzyme oxidation decreases the catalytic activity. No severe loss of protein secondary structure takes place after oxidation; about 40% loss of activity within 60 min) [Alvarez 2012]; Iodosobenzoate (1 mM, time-dependent decrease in activity reaching about 40% of initial activity after 60 min; about 40% loss of activity within 60 min) [Alvarez 2012]
Inhibitors (-) in Zea mays: ZmnonC4-NADP-ME activity is not significantly modified by any chemical oxidant in 60 min [Alvarez 2012]; malate (the enzyme is inhibited by high malate concentration at pH 7.0) [Saigo 2013]; (S)-malate [Alvarez 2019]
Ki in Zea mays: 0.105 mM for 2'-AMP (wild-type enzyme, pH 8.0, 30°C) [Detarsio 2004]; 0.256 mM for 5'-AMP (mutant K435L/K436L, pH 8.0, 30°C) [Detarsio 2004]; 0.439 mM for 5'-AMP (wild-type enzyme, pH 8.0, 30°C) [Detarsio 2004]; 0.688 mM for 2'-AMP (mutant K435L/K436L, pH 8.0, 30°C) [Detarsio 2004]; 0.18 mM for oxalate (pH 8.0, 30°C, dark) [Murmu 2003]; 0.3 mM for oxalate (pH 8.0, 30°C, light) [Murmu 2003]; 1.3 mM for pyruvate (pH 8.0, 30°C, dark) [Murmu 2003]; 2.6 mM for pyruvate (pH 8.0, 30°C, light) [Murmu 2003]; 9.1 mM for (S)-malate (wild type isoform C4-NADP-ME, at pH 8.0 and 25°C) [Alvarez 2019]; 13.3 mM for (S)-malate (mutant DelN/A339E of isoform nonC4-NADP-ME, at pH 7.0 and 25°C) [Alvarez 2019]; 13.4 mM for (S)-malate (mutant L544F of isoform C4-NADP-ME, at pH 7.0 and 25°C) [Alvarez 2019]; 15.8 mM for (S)-malate (mutant F140I of isoform C4-NADP-ME, at pH 7.0 and 25°C) [Alvarez 2019]; 16.7 mM for (S)-malate (mutant Q503E of isoform C4-NADP-ME, at pH 7.0 and 25°C) [Alvarez 2019]; 19.4 mM for (S)-malate (mutant A339E of isoform nonC4-NADP-ME, at pH 7.0 and 25°C) [Alvarez 2019]
KM in Zea mays: 0.015 mM for NADP+ [Ziegler 1974]; 0.045 mM for NADPH [Ziegler 1974]; 0.09 mM for L-malate [Ziegler 1974]; 3 mM for pyruvate [Ziegler 1974]; 0.0086 mM for NADP+ [Drincovich 2001]; 0.19 mM for L-malate [Drincovich 2001]; 0.008 mM for NADP+ (wild-type enzyme, pH 8.0, 30°C) [Detarsio 2004]; 0.073 mM for NADP+ (mutant K435L/K436L, pH 8.0, 30°C) [Detarsio 2004]; 0.123 mM for NADP+ (mutant K225I, pH 8.0, 30°C) [Detarsio 2004]; 0.23 mM for L-malate (wild-type enzyme, pH 8.0, 30°C) [Detarsio 2004]; 0.29 mM for NADP+ (mutant R237L, pH 8.0, 30°C) [Detarsio 2004]; 0.31 mM for L-malate (mutant K435L/K436L, pH 8.0, 30°C) [Detarsio 2004]; 1.9 mM for NAD+ (mutant K435L/K436L, pH 8.0, 30°C) [Detarsio 2004]; 2.6 mM for L-malate (mutant K225I, pH 8.0, 30°C) [Detarsio 2004]; 2.9 mM for L-malate (mutant R237L, pH 8.0, 30°C) [Detarsio 2004]; 8.1 mM for NAD+ (wild-type enzyme, pH 8.0, 30°C) [Detarsio 2004]; 0.26 mM for L-malate (pH 8.0, 30°C, light) [Murmu 2003]; 0.28 mM for L-malate (pH 8.0, 30°C, dark) [Murmu 2003]; kinetics of recombinant chimeric mutant enzymes, overview [Detarsio 2007]; 0.04 mM for NADP+ (pH 7.0, wild-type C4-NADP-ME isozyme) [Detarsio 2007]; 0.04 mM for (S)-malate (pH 7.0, wild-type C4-NADP-ME isozyme) [Detarsio 2007]; 0.51 mM for NADP+ (pH 7.0, wild-type non-C4-NADP-ME isozyme) [Detarsio 2007]; 0.51 mM for (S)-malate (pH 7.0, wild-type non-C4-NADP-ME isozyme) [Detarsio 2007]; 0.00014 mM for (S)-malate (pH 8.0, 30°C, mutant C246A) [Alvarez 2012]; 0.00015 mM for (S)-malate (pH 7.0, 30°C, wild-type, treated with dithiothreitol) [Alvarez 2012]; 0.00017 mM for (S)-malate (pH 8.0, 30°C, wild-type, treated with diamide) [Alvarez 2012]; 0.00039 mM for (S)-malate (pH 8.0, 30°C, wild-type, treated with dithiothreitol) [Alvarez 2012]; 0.0008 mM for (S)-malate (pH 7.0, 30°C, wild-type, treated with diamide) [Alvarez 2012]; 0.0017 mM for (S)-malate (pH 8.0, 30°C, mutant C231A) [Alvarez 2012]; 0.003 mM for (S)-malate (pH 8.0, 30°C, mutant C192A) [Alvarez 2012]; 0.0036 mM for NADP+ (pH 7.0, 30°C, oxidized isozyme ZmC4-NADP-ME) [Alvarez 2012]; 0.0036 mM for NADP+ (pH 7.0, 30°C, wild-type, treated with diamide) [Alvarez 2012]; 0.0043 mM for (S)-malate (pH 8.0, 30°C, mutant C270A) [Alvarez 2012]; 0.0053 mM for NADP+ (pH 8.0, 30°C, reduced isozyme ZmC4-NADP-ME, mutant C246A) [Alvarez 2012]; 0.0053 mM for NADP+ (pH 8.0, 30°C, mutant C246A) [Alvarez 2012]; 0.0088 mM for NADP+ (pH 8.0, 30°C, oxidized isozyme ZmC4-NADP-ME) [Alvarez 2012]; 0.0088 mM for NADP+ (pH 8.0, 30°C, wild-type, treated with diamide) [Alvarez 2012]
KM in Zea mays: 0.0135 mM for NADP+ (pH 8.0, 30°C, reduced isozyme ZmC4-NADP-ME, mutant C270A) [Alvarez 2012]; 0.0135 mM for NADP+ (pH 8.0, 30°C, mutant C270A) [Alvarez 2012]; 0.0147 mM for NADP+ (pH 7.0, 30°C, reduced isozyme ZmC4-NADP-ME) [Alvarez 2012]; 0.0147 mM for NADP+ (pH 7.0, 30°C, wild-type, treated with dithiothreitol) [Alvarez 2012]; 0.015 mM for NADP+ (pH 8.0, 30°C, reduced isozyme ZmC4-NADP-ME, mutant C231A) [Alvarez 2012]; 0.015 mM for NADP+ (pH 8.0, 30°C, mutant C231A) [Alvarez 2012]; 0.0154 mM for NADP+ (pH 8.0, 30°C, reduced isozyme ZmC4-NADP-ME, mutant C192A) [Alvarez 2012]; 0.0154 mM for NADP+ (pH 8.0, 30°C, mutant C192A) [Alvarez 2012]; 0.0276 mM for NADP+ (pH 8.0, 30°C, reduced isozyme ZmC4-NADP-ME) [Alvarez 2012]; 0.0276 mM for NADP+ (pH 8.0, 30°C, wild-type, treated with dithiothreitol) [Alvarez 2012]; 0.08 mM for (S)-malate (pH 7.0, 30°C, oxidized isozyme ZmC4-NADP-ME) [Alvarez 2012]; 0.14 mM for (S)-malate (pH 8.0, 30°C, reduced isozyme ZmC4-NADP-ME, mutant C246A) [Alvarez 2012]; 0.15 mM for (S)-malate (pH 7.0, 30°C, reduced isozyme ZmC4-NADP-ME) [Alvarez 2012]; 0.17 mM for (S)-malate (pH 8.0, 30°C, oxidized isozyme ZmC4-NADP-ME) [Alvarez 2012]; 0.39 mM for (S)-malate (pH 8.0, 30°C, reduced isozyme ZmC4-NADP-ME) [Alvarez 2012]; 1.7 mM for (S)-malate (pH 8.0, 30°C, reduced isozyme ZmC4-NADP-ME, mutant C231A) [Alvarez 2012]; 3 mM for (S)-malate (pH 8.0, 30°C, reduced isozyme ZmC4-NADP-ME, mutant C192A) [Alvarez 2012]; 4.3 mM for (S)-malate (pH 8.0, 30°C, reduced isozyme ZmC4-NADP-ME, mutant C270A) [Alvarez 2012]; 0.008 mM for NADP+ (at pH 8.0, temperature not specified in the publication) [Saigo 2013]; 0.19 mM for (S)-malate (at pH 8.0, temperature not specified in the publication) [Saigo 2013]; 1.3 mM for pyruvate (at pH 8.0, temperature not specified in the publication) [Eprintsev 2021]; 5.5 mM for (S)-malate (at pH 8.0, temperature not specified in the publication) [Eprintsev 2021]; 0.0082 mM for NADP+ (mutant F140I of isoform C4-NADP-ME, at pH 7.0 and 25°C) [Alvarez 2019]; 0.0128 mM for NADP+ (mutant Q503E of isoform C4-NADP-ME, at pH 7.0 and 25°C) [Alvarez 2019]; 0.0131 mM for NADP+ (mutant DelN/A339E of isoform nonC4-NADP-ME, at pH 7.0 and 25°C) [Alvarez 2019]; 0.0149 mM for NADP+ (wild type isoform C4-NADP-ME, at pH 7.0 and 25°C) [Alvarez 2019]; 0.015 mM for NADP+ (mutant A339E of isoform nonC4-NADP-ME, at pH 7.0 and 25°C) [Alvarez 2019]; 0.0159 mM for NADP+ (mutant E339A of isoform C4-NADP-ME, at pH 7.0 and 25°C) [Alvarez 2019]
KM in Zea mays: 0.0159 mM for NADP+ (mutant L544F of isoform C4-NADP-ME, at pH 7.0 and 25°C) [Alvarez 2019]; 0.023 mM for NADP+ (mutant DelN of isoform nonC4-NADP-ME, at pH 7.0 and 25°C) [Alvarez 2019]; 0.023 mM for NADP+ (wild type isoform nonC4-NADP-ME, at pH 7.0 and 25°C) [Alvarez 2019]; 0.038 mM for NADP+ (mutant I140F of isoform nonC4-NADP-ME, at pH 7.0 and 25°C) [Alvarez 2019]; 0.0412 mM for NADP+ (mutant I140F/A339E of isoform nonC4-NADP-ME, at pH 7.0 and 25°C) [Alvarez 2019]; 0.0503 mM for NADP+ (mutant DelN/I140F/A339E of isoform nonC4-NADP-ME, at pH 7.0 and 25°C) [Alvarez 2019]; 0.23 mM for (S)-malate (wild type isoform C4-NADP-ME, at pH 7.0 and 25°C) [Alvarez 2019]; 0.27 mM for (S)-malate (mutant A339E of isoform nonC4-NADP-ME, at pH 7.0 and 25°C) [Alvarez 2019]; 0.4 mM for (S)-malate (mutant DelN/A339E of isoform nonC4-NADP-ME, at pH 7.0 and 25°C) [Alvarez 2019]; 0.43 mM for (S)-malate (wild type isoform nonC4-NADP-ME, at pH 7.0 and 25°C) [Alvarez 2019]; 0.46 mM for (S)-malate (mutant Q503E of isoform C4-NADP-ME, at pH 7.0 and 25°C) [Alvarez 2019]; 0.47 mM for (S)-malate (mutant E339A of isoform C4-NADP-ME, at pH 7.0 and 25°C) [Alvarez 2019]; 0.47 mM for (S)-malate (mutant F140I of isoform C4-NADP-ME, at pH 7.0 and 25°C) [Alvarez 2019]; 0.58 mM for (S)-malate (mutant L544F of isoform C4-NADP-ME, at pH 7.0 and 25°C) [Alvarez 2019]; 0.85 mM for (S)-malate (mutant I140F of isoform nonC4-NADP-ME, at pH 7.0 and 25°C) [Alvarez 2019]; 0.95 mM for (S)-malate (mutant DelN of isoform nonC4-NADP-ME, at pH 7.0 and 25°C) [Alvarez 2019]; 1.05 mM for (S)-malate (mutant DelN/I140F/A339E of isoform nonC4-NADP-ME, at pH 7.0 and 25°C) [Alvarez 2019]; 1.12 mM for (S)-malate (mutant I140F/A339E of isoform nonC4-NADP-ME, at pH 7.0 and 25°C) [Alvarez 2019]; 0.0123 mM for NADP+ (wild type enzyme, at pH 8.0 and 25°C) [Bovdilova 2019]; 0.1595 mM for NADP+ (mutant enzyme S419A, at pH 8.0 and 25°C) [Bovdilova 2019]; 0.19 mM for (S)-malate (wild type enzyme, at pH 8.0 and 25°C) [Bovdilova 2019]; 0.47 mM for (S)-malate (mutant enzyme S419A, at pH 8.0 and 25°C) [Bovdilova 2019]; 2.68 mM for (S)-malate (mutant enzyme S419A, at pH 8.0 and 25°C) [Bovdilova 2019]
kcat in Zea mays: 0.38 s-1 for NADP+ (mutant R237L, pH 8.0, 30°C) [Detarsio 2004]; 1.1 s-1 for NADP+ (mutant K225I, pH 8.0, 30°C) [Detarsio 2004]; 13.5 s-1 for NAD+ (wild-type enzyme, pH 8.0, 30°C) [Detarsio 2004]; 18.4 s-1 for NAD+ (mutant K435L/K436L, pH 8.0, 30°C) [Detarsio 2004]; 181.1 s-1 for NADP+ (mutant K435L/K436L, pH 8.0, 30°C) [Detarsio 2004]; 201.3 s-1 for NADP+ (wild-type enzyme, pH 8.0, 30°C) [Detarsio 2004]; 104.4 s-1 for (S)-malate (pH 7.0, wild-type C4-NADP-ME isozyme) [Detarsio 2007]; 151.7 s-1 for (S)-malate (pH 7.0, wild-type non-C4-NADP-ME isozyme) [Detarsio 2007]; 1.1 s-1 for NADP+ (pH 8.0, 30°C, reduced isozyme ZmC4-NADP-ME, mutant C246A) [Alvarez 2012]; 1.1 s-1 for (S)-malate (pH 8.0, 30°C, reduced isozyme ZmC4-NADP-ME, mutant C246A) [Alvarez 2012]; 1.1 s-1 for NADP+ (pH 8.0, 30°C, mutant C246A) [Alvarez 2012]; 1.6 s-1 for NADP+ (pH 8.0, 30°C, reduced isozyme ZmC4-NADP-ME, mutant C270A) [Alvarez 2012]; 1.6 s-1 for (S)-malate (pH 8.0, 30°C, reduced isozyme ZmC4-NADP-ME, mutant C270A) [Alvarez 2012]; 1.6 s-1 for NADP+ (pH 8.0, 30°C, mutant C270A) [Alvarez 2012]; 3.55 s-1 for NADP+ (pH 7.0, 30°C, oxidized isozyme ZmC4-NADP-ME) [Alvarez 2012]; 3.55 s-1 for (S)-malate (pH 7.0, 30°C, oxidized isozyme ZmC4-NADP-ME) [Alvarez 2012]; 3.55 s-1 for NADP+ (pH 7.0, 30°C, wild-type, treated with diamide) [Alvarez 2012]; 5.6 s-1 for NADP+ (pH 8.0, 30°C, reduced isozyme ZmC4-NADP-ME, mutant C192A) [Alvarez 2012]; 5.6 s-1 for (S)-malate (pH 8.0, 30°C, reduced isozyme ZmC4-NADP-ME, mutant C192A) [Alvarez 2012]; 5.6 s-1 for NADP+ (pH 8.0, 30°C, mutant C192A) [Alvarez 2012]; 8.35 s-1 for NADP+ (pH 7.0, 30°C, reduced isozyme ZmC4-NADP-ME) [Alvarez 2012]; 8.35 s-1 for (S)-malate (pH 7.0, 30°C, reduced isozyme ZmC4-NADP-ME) [Alvarez 2012]; 8.35 s-1 for NADP+ (pH 7.0, 30°C, wild-type, treated with dithiothreitol) [Alvarez 2012]; 23.2 s-1 for NADP+ (pH 8.0, 30°C, reduced isozyme ZmC4-NADP-ME, mutant C231A) [Alvarez 2012]; 23.2 s-1 for (S)-malate (pH 8.0, 30°C, reduced isozyme ZmC4-NADP-ME, mutant C231A) [Alvarez 2012]; 23.2 s-1 for NADP+ (pH 8.0, 30°C, mutant C231A) [Alvarez 2012]; 91 s-1 for NADP+ (pH 8.0, 30°C, oxidized isozyme ZmC4-NADP-ME) [Alvarez 2012]; 91 s-1 for (S)-malate (pH 8.0, 30°C, oxidized isozyme ZmC4-NADP-ME) [Alvarez 2012]; 91 s-1 for NADP+ (pH 8.0, 30°C, wild-type, treated with diamide) [Alvarez 2012]; 269 s-1 for NADP+ (pH 8.0, 30°C, reduced isozyme ZmC4-NADP-ME) [Alvarez 2012]; 269 s-1 for (S)-malate (pH 8.0, 30°C, reduced isozyme ZmC4-NADP-ME) [Alvarez 2012]

References:
[Ziegler 1974] Ziegler, I. Malate dehydrogenase in Zea mays: properties and inhibition by sulfite (1974), Biochim. Biophys. Acta, 364, 28-37.
[Drincovich 2001] Drincovich, M.F.; Casati, P.; Andreo, C.S. NADP-malic enzyme from plants: a ubiquitous enzyme involved in different metabolic pathways (2001), FEBS Lett., 490, 1-6.
[Bukato 1995b] Bukato, G.; Kochan, Z.; Swierczynski, J. Purification and properties of cytosolic and mitochondrial malic enzyme isolated from human brain (1995), Int. J. Biochem. Cell Biol., 27, 47-54.
[Zelewski 1991] Zelewski, M.; Swierczynski, J. Malic enzyme in human liver. Intracellular distribution, purification and properties of cytosolic isozyme (1991), Eur. J. Biochem., 201, 339-345.
[Chang 1992] Chang, G.G.; Huang, T.M.; Wang, J.K.; Lee, H.J.; Chou, W.Y.; Meng, C.L. Kinetic mechanism of the cytosolic malic enzyme from human breast cancer cell line (1992), Arch. Biochem. Biophys., 296, 468-473.
[Chang 1991] Chang, G.G.; Wang, J.K.; Huang, T.M.; Lee, H.J.; Chou, W.Y.; Meng, C.L. Purification and characterization of the cytosolic NADP+-dependent malic enzyme from human breast cancer cell line (1991), Eur. J. Biochem., 202, 681-688.
[Detarsio 2004] Detarsio, E.; Andreo, C.S.; Drincovich, M.F. Basic residues play key roles in catalysis and NADP(+)-specificity in maize (Zea mays L.) photosynthetic NADP(+)-dependent malic enzyme (2004), Biochem. J., 382, 1025-1030.
[Pinto 2002] Pinto, S.E.; Rao, S.R.; Bhagwat, A.S. Inactivation of maize NADP-malic enzyme by Cu2+-ascorbate (2002), Indian J. Biochem. Biophys., 39, 55-59.
[Detarsio 2003] Detarsio, E.; Wheeler, M.C.; Campos Bermudez, V.A.; Andreo, C.S.; Drincovich, M.F. Maize C4 NADP-malic enzyme. Expression in Escherichia coli and characterization of site-directed mutants at the putative nucleoside-binding sites (2003), J. Biol. Chem., 278, 13757-13764.
[Laporte 2002] Laporte, M.M.; Shen, B.; Tarczynski, M.C. Engineering for drought avoidance: expression of maize NADP-malic enzyme in tobacco results in altered stomatal function (2002), J. Exp. Bot., 53, 699-705.
[Murmu 2003] Murmu, J.; Chinthapalli, B.; Raghavendra, A.S. Light activation of NADP malic enzyme in leaves of maize: marginal increase in activity, but marked change in regulatory properties of enzyme (2003), J. Plant Physiol., 160, 51-56.
[Tausta 2002] Tausta, S.L.; Coyle, H.M.; Rothermel, B.; Stiefel, V.; Nelson, T. Maize C4 and non-C4 NADP-dependent malic enzymes are encoded by distinct genes derived from a plastid-localized ancestor (2002), Plant Mol. Biol., 50, 635-652.
[Pinto 2005] Pinto, S.E.; Misra, H.S.; Rao, S.R.; Andreo, C.S.; Bhagwat, A.S. Site directed mutagenesis studies to demonstrate the involvement of carboxyl triates located at the active site of NADP-malic enzyme in metal binding and reaction catalysis (2005), Physiol. Mol. Biol. Plants, 11, 219-224.
[Spampinato 2007] Spampinato, C.P.; Ferreyra, M.L.; Andreo, C.S. Conformational changes of maize and wheat NADP-malic enzyme studied by quenching of protein native fluorescence (2007), Int. J. Biol. Macromol., 41, 64-71.
[Detarsio 2007] Detarsio, E.; Alvarez, C.E.; Saigo, M.; Andreo, C.S.; Drincovich, M.F. Identification of domains involved in tetramerization and malate inhibition of maize C4-NADP-malic enzyme (2007), J. Biol. Chem., 282, 6053-6060.
[Fahnenstich 2007] Fahnenstich, H.; Saigo, M.; Niessen, M.; Zanor, M.I.; Andreo, C.S.; Fernie, A.R.; Drincovich, M.F.; Fluegge, U.I.; Maurino, V.G. Alteration of organic acid metabolism in Arabidopsis overexpressing the maize C4 NADP-malic enzyme causes accelerated senescence during extended darkness (2007), Plant Physiol., 145, 640-652.
[Hsieh 2008] Hsieh, J.Y.; Liu, G.Y.; Hung, H.C. Influential factor contributing to the isoform-specific inhibition by ATP of human mitochondrial NAD(P)+-dependent malic enzyme: functional roles of the nucleotide binding site Lys346 (2008), FEBS J., 275, 5383-5392.
[Hsieh 2009a] Hsieh, J.Y.; Chen, S.H.; Hung, H.C. Functional roles of the tetramer organization of malic enzyme (2009), J. Biol. Chem., 284, 18096-18105.
[Hsieh 2009b] Hsieh, J.Y.; Hung, H.C. Engineering of the cofactor specificities and isoform-specific inhibition of malic enzyme (2009), J. Biol. Chem., 284, 4536-4544.
[Cousins 2008] Cousins, A.B.; Badger, M.R.; von Caemmerer, S. C4 photosynthetic isotope exchange in NAD-ME- and NADP-ME-type grasses (2008), J. Exp. Bot., 59, 1695-1703.
[Detarsio 2008] Detarsio, E.; Maurino, V.G.; Alvarez, C.E.; Mueller, G.L.; Andreo, C.S.; Drincovich, M.F. Maize cytosolic NADP-malic enzyme (ZmCytNADP-ME): a phylogenetically distant isoform specifically expressed in embryo and emerging roots (2008), Plant Mol. Biol., 68, 355-367.
[Heart 2009] Heart, E.; Cline, G.W.; Collis, L.P.; Pongratz, R.L.; Gray, J.P.; Smith, P.J. Role for malic enzyme, pyruvate carboxylation, and mitochondrial malate import in glucose-stimulated insulin secretion (2009), Am. J. Physiol. Endocrinol. Metab., 296, E1354-E1362.
[Alvarez 2012] Alvarez, C.; Detarsio, E.; Moreno, S.; Andreo, C.; Drincovich, M. Functional characterization of residues involved in redox modulation of maize photosynthetic NADP-malic enzyme activity (2012), Plant Cell Physiol., 53, 1144-1153.
[Hsieh 2011] Hsieh, J.Y.; Chen, M.C.; Hung, H.C. Determinants of nucleotide-binding selectivity of malic enzyme (2011), PLoS ONE, 6, e25312.
[Murugan 2012] Murugan, S.; Hung, H.C. Biophysical characterization of the dimer and tetramer interface interactions of the human cytosolic malic enzyme (2012), PLoS ONE, 7, e50143.
[Hsieh 2014] Hsieh, J.; Li, S.; Chen, M.; Yang, P.; Chen, H.; Chan, N.; Liu, J.; Hung, H. Structural characteristics of the nonallosteric human cytosolic malic enzyme (2014), Biochim. Biophys. Acta, 1844, 1773-1783.
[Nakajima Munekage 2016] Nakajima Munekage, Y. Light harvesting and chloroplast electron transport in NADP-malic enzyme type C4 plants (2016), Curr. Opin. Plant Biol., 31, 9-15.
[Jiang 2013] Jiang, P.; Du, W.; Mancuso, A.; Wellen, K.E.; Yang, X. Reciprocal regulation of p53 and malic enzymes modulates metabolism and senescence (2013), Nature, 493, 689-693.
[Alvarez 2013] Alvarez, C.E.; Saigo, M.; Margarit, E.; Andreo, C.S.; Drincovich, M.F. Kinetics and functional diversity among the five members of the NADP-malic enzyme family from Zea mays, a C4 species (2013), Photosynth. Res., 115, 65-80.
[Saigo 2013] Saigo, M.; Alvarez, C.; Andreo, C.; Drincovich, M. Plastidial NADP-malic enzymes from grasses: Unraveling the way to the C4 specific isoforms (2013), Plant Physiol. Biochem., 63, 39-48.
[Ren 2014] Ren, J.G.; Seth, P.; Clish, C.B.; Lorkiewicz, P.K.; Higashi, R.M.; Lane, A.N.; Fan, T.W.; Sukhatme, V.P. Knockdown of malic enzyme 2 suppresses lung tumor growth, induces differentiation and impacts PI3K/AKT signaling (2014), Sci. Rep., 4, 5414.
[Eprintsev 2021] Eprintsev, A.; Gataullina, M. Kinetic properties of NADP+-dependent decarboxylating malate dehydrogenase from corn leaves (2021), Appl. Biochem. Microbiol., 57, 74-78 .
[Sarfraz 2018] Sarfraz, I.; Rasul, A.; Hussain, G.; Hussain, S.M.; Ahmad, M.; Nageen, B.; Jabeen, F.; Selamoglu, Z.; Ali, M. Malic enzyme 2 as a potential therapeutic drug target for cancer (2018), IUBMB Life, 70, 1076-1083 .
[Alvarez 2019] Alvarez, C.E.; Bovdilova, A.; Hoeppner, A.; Wolff, C.C.; Saigo, M.; Trajtenberg, F.; Zhang, T.; Buschiazzo, A.; Nagel-Steger, L.; Drincovich, M.F.; Lercher, M.J.; Maurino, V.G. Molecular adaptations of NADP-malic enzyme for its function in C4 photosynthesis in grasses (2019), Nat. Plants, 5, 755-765 .
[Bovdilova 2019] Bovdilova, A.; Alexandre, B.M.; Hoeppner, A.; Luis, I.M.; Alvarez, C.E.; Bickel, D.; Gohlke, H.; Decker, C.; Nagel-Steger, L.; Alseekh, S.; Fernie, A.R.; Drincovich, M.F.; Abreu, I.A.; Maurino, V.G. Posttranslational Modification of the NADP-malic enzyme involved in C4 photosynthesis modulates the enzymatic activity during the day (2019), Plant Cell, 31, 2525-2539 .